UMP biosynthesis via de novo pathway in Thermococcus kodakarensis (strain ATCC BAA-918 / JCM 12380 / KOD1) (Pyrococcus kodakaraensis (strain KOD1))

Class: Pyrimidine metabolism

Sub-pathway: (S)-dihydroorotate from bicarbonate
Step 2 of 3: Aspartate carbamoyltransferase catalytic subunit, gene pyrB (TK2196), UniProt Q5JHM9, EC 2.1.3.2
  carbamoyl phosphate + L-aspartate = N-carbamoyl-L-aspartate + phosphate + H(+) [RHEA:20013]
  Evidence for the pathway: by sequence model
Step 3 of 3: Dihydroorotase, gene pyrC (TK1805), UniProt Q5JJ91, EC 3.5.2.3
  (S)-dihydroorotate + H2O = N-carbamoyl-L-aspartate + H(+) [RHEA:24296]
  Cofactors: Zn(2+)
  Evidence for the pathway: by sequence model

Sub-pathway: orotate from (S)-dihydroorotate (NAD(+) route)
Step 1 of 1: Dihydroorotate dehydrogenase B (NAD(+)), catalytic subunit, gene pyrD (TK2260), UniProt Q5JHR7, EC 1.3.1.14
  (S)-dihydroorotate + NAD(+) = orotate + NADH + H(+) [RHEA:13513]
  Cofactors: FMN
  Location: Cytoplasm
Step 1 of 1: Probable dihydroorotate dehydrogenase B (NAD(+)), electron transfer subunit, gene pyrK (TK1806), UniProt Q5JJ90
  Cofactors: [2Fe-2S] cluster, FAD
  Function: Responsible for channeling the electrons from the oxidation of dihydroorotate from the FMN redox center in the PyrD type B subunit to the ultimate electron acceptor NAD(+).
  Evidence for the pathway: by sequence model

Sub-pathway: UMP from orotate
Step 1 of 2: Orotate phosphoribosyltransferase, gene pyrE (TK2138), UniProt Q5JHF4, EC 2.4.2.10
  orotidine 5'-phosphate + diphosphate = orotate + 5-phospho-alpha-D-ribose 1-diphosphate [RHEA:10380]
  Cofactors: Mg(2+)
  Evidence for the pathway: by sequence model
Step 2 of 2: Orotidine 5'-phosphate decarboxylase, gene pyrF (TK2276), UniProt Q5JDB0, EC 4.1.1.23
  orotidine 5'-phosphate + H(+) = UMP + CO2 [RHEA:11596]
  Function: Catalyzes the decarboxylation of orotidine 5'-monophosphate (OMP) to uridine 5'-monophosphate (UMP).
  Evidence for the pathway: by sequence model
